12dag3p_BS (cpd29683) in ModelSEED biochemistry

Formed in:
- Acyl-CoA + Acyl-sn-glycerol 3-phosphate <=> CoA + 12dag3p_BS (rxn30196)
- H2O + Lecithin <=> Choline + 12dag3p_BS (rxn30197)
Consumed in:
- CTP + 12dag3p_BS <=> PPi + cdpdag_BS (rxn30092)
- H2O + 12dag3p_BS <=> Phosphate + H+ + 12dgr_BS (rxn30106)